MNXR184366: reaction in the MetaNetX namespace

Reaction: Reduced flavin (MNXM728242) + progesterone (MNXM730474) + O2 (MNXM735438) = Flavin (MNXM729101) + H2O (WATER)
Not balanced or not checked.
Compounds:
- Reduced flavin (MNXM728242; seedM:cpd21035), C12H11N4O2*, charge 0, SMILES [*]N1C2=CC(C)=C(C)C=C2NC2C(=O)NC(=O)N=C21
- progesterone (MNXM730474; chebi:17026), C21H30O2, charge 0, SMILES CC(=O)[C@H]1CC[C@H]2[C@@H]3CCC4=CC(=O)CC[C@]4(C)[C@H]3CC[C@]12C
- O2 (MNXM735438; chebi:15379), O2, charge 0, SMILES O=O
- Flavin (MNXM729101; seedM:cpd11630), C12H9N4O2*, charge 0, SMILES [*]N1C2=CC(C)=C(C)C=C2N=C2C(=O)NC(=O)N=C21
- H2O (WATER; mnx:WATER), H2O, charge 0, SMILES [H]O[H]

The same reaction in each source database:
- ModelSEED rxn42014: O2 + Progesterone + Reduced flavin = H2O + Flavin
